3-hydroxybutyryl-coenzyme A
Mus musculus, Comparative Toxicogenomics Database, MeSH C030372

Effects on cell and tissue processes:
- [Dietary Fats affects acyl-CoA metabolic process] which results in decreased abundance of 3-hydroxybutyryl-coenzyme A, in Adipose Tissue, White (PMID 28077572)
